Pathway figure: PI3K-Akt signal transduction pathway
Paper: Lycium L. flavonoids: extraction, purification, signal transduction pathways, and interactions with intestinal microbiota. Tian Lan, et al. NPJ Sci Food. 2026;10(NA). PMC13076785, F7
Possible Homo sapiens genes, matched automatically to the figure's text: PDK1, MTOR, TLR4, BAX, TNF, CXCL1

Caption: PI3K-Akt signal transduction pathway. Created with PowerPoint
